Pathway: L-arginine biosynthesis
Organism: Mycobacterium marinum (strain ATCC BAA-535 / M)

Class: Amino-acid biosynthesis

Regulator: Arginine repressor, gene argR (MMAR_2467), UniProt B2HR31
  Location: Cytoplasm
  Function: Regulates arginine biosynthesis genes.

Sub-pathway: L-arginine from L-ornithine and carbamoyl phosphate
Step 2 of 3: Argininosuccinate synthase, gene argG (MMAR_2468), UniProt B2HR32, EC 6.3.4.5
  L-citrulline + L-aspartate + ATP = 2-(N(omega)-L-arginino)succinate + AMP + diphosphate + H(+) [RHEA:10932]
  Location: Cytoplasm
  Evidence for the pathway: by sequence model
Step 3 of 3: Argininosuccinate lyase, gene argH (MMAR_2469), UniProt B2HR33, EC 4.3.2.1
  2-(N(omega)-L-arginino)succinate = fumarate + L-arginine [RHEA:24020]
  Location: Cytoplasm
  Evidence for the pathway: by sequence model

Sub-pathway: N(2)-acetyl-L-ornithine from L-glutamate
Step 2 of 4: Acetylglutamate kinase, gene argB (MMAR_2464), UniProt B2HR28, EC 2.7.2.8
  N-acetyl-L-glutamate + ATP = N-acetyl-L-glutamyl 5-phosphate + ADP [RHEA:14629]
  Location: Cytoplasm
  Function: Catalyzes the ATP-dependent phosphorylation of N-acetyl-L-glutamate.
  Evidence for the pathway: by sequence model
